MNXR122772: 1-dodecanol-O-arachinoyltransferase

Reaction: eicosanoyl-CoA (MNXM1103962) + dodecan-1-ol (MNXM11431) = CoA (MNXM727276) + dodecyl icosanoate (MNXM97917)
Mass and charge balanced.
Compounds:
- eicosanoyl-CoA (MNXM1103962; chebi:57380), C41H70N7O17P3S, charge -4, SMILES CCCCCCCCCCCCCCCCCCCC(=O)SCCNC(=O)CCNC(=O)[C@H](O)C(C)(C)COP(=O)([O-])OP(=O)([O-])OC[C@H]1O[C@@H](N2C=NC3=C2N=CN=C3N)[C@H](O)[C@@H]1OP(=O)([O-])[O-]
- dodecan-1-ol (MNXM11431; chebi:28878), C12H26O, charge 0, SMILES CCCCCCCCCCCCO
- CoA (MNXM727276; chebi:57287), C21H32N7O16P3S, charge -4, SMILES CC(C)(COP(=O)([O-])OP(=O)([O-])OC[C@H]1O[C@@H](N2C=NC3=C2N=CN=C3N)[C@H](O)[C@@H]1OP(=O)([O-])[O-])[C@@H](O)C(=O)NCCC(=O)NCCS
- dodecyl icosanoate (MNXM97917; metacycM:CPD-14270), C32H64O2, charge 0, SMILES CCCCCCCCCCCCCCCCCCCC(=O)OCCCCCCCCCCCC
EC numbers: 2.3.1.75 (long-chain-alcohol O-fatty-acyltransferase)

The same reaction in each source database:
- MetaCyc RXN-9356 (1-dodecanol-O-arachinoyltransferase): arachidoyl-CoA + dodecan-1-ol = dodecyl icosanoate + coenzyme A
- ModelSEED rxn25516 (1-dodecanol-O-arachinoyltransferase; RXN-9356.c): Icosanoyl-CoA + 1-Dodecanol = CoA + arachidoyl dodecanoate
- ModelSEED rxn37799 (1-dodecanol-O-arachinoyltransferase; RXN-9356.r): Icosanoyl-CoA + 1-Dodecanol = CoA + arachidoyl dodecanoate
